GW 274150
organism not stated, Comparative Toxicogenomics Database, MeSH C409004

GW 274150 results in decreased activity of protein:
- NOS2 (PMID 16424707)
